Equation: glyoxylate + 2-oxoglutarate + H(+) = 2-hydroxy-3-oxoadipate + CO2
Left side:
- glyoxylate: CHEBI:36655; formula C2HO3, charge -1; SMILES O=CC(=O)[O-]
- 2-oxoglutarate [2-oxoglutarate(2−)]: CHEBI:16810; formula C5H4O5, charge -2; SMILES O=C([O-])CCC(=O)C(=O)[O-]
- H(+) [hydron]: CHEBI:15378; formula H, charge 1; SMILES [H+]
Right side:
- 2-hydroxy-3-oxoadipate [2-hydroxy-3-oxoadipate(2−)]: CHEBI:57712; formula C6H6O6, charge -2; SMILES O=C([O-])CCC(=O)C(O)C(=O)[O-]
- CO2 [carbon dioxide]: CHEBI:16526; formula CO2, charge 0; SMILES O=C=O
Reaction SMILES (left to right): [H]C(=O)C(=O)[O-].O=C([O-])CCC(=O)C(=O)[O-].[H+]>>O=C([O-])CCC(=O)C(O)C(=O)[O-].O=C=O
Status: approved, chemically balanced.

Enzymes curated in Swiss-Prot (13 proteins, 13 organisms):
- Mycobacterium tuberculosis (strain ATCC 25618 / H37Rv): kgd (P9WIS5; experimental; PMID:20416504)
- Mycolicibacterium smegmatis (strain ATCC 700084 / mc(2)155) (Mycobacterium smegmatis): kgd (A0R2B1; experimental; PMID:21867916)
- Mycobacterium bovis (strain ATCC BAA-935 / AF2122/97): kgd (Q7U0A6)
- Mycobacterium bovis (strain BCG / Pasteur 1173P2): kgd (A1KI36)
- Mycobacterium leprae (strain TN): kgd (Q9CC97)
- Mycobacterium sp. (strain JLS): kgd (A3Q3N5)
- Mycobacterium sp. (strain KMS): kgd (A1UK81)
- Mycobacterium sp. (strain MCS): kgd (Q1B4V6)
- Mycobacterium tuberculosis (strain ATCC 25177 / H37Ra): kgd (A5U1U6)
- Mycobacterium tuberculosis (strain CDC 1551 / Oshkosh): kgd (P9WIS4)
- Mycobacterium ulcerans (strain Agy99): kgd (A0PVU7)
- Mycolicibacterium paratuberculosis (strain ATCC BAA-968 / K-10) (Mycobacterium paratuberculosis): kgd (Q73WX4)
- Mycolicibacterium vanbaalenii (strain DSM 7251 / JCM 13017 / BCRC 16820 / KCTC 9966 / NRRL B-24157 / PYR-1) (Mycobacterium vanbaalenii): kgd (A1TDK2)

Literature: PMID:5418712, PMID:16742506, PMID:5003720, PMID:21867916, PMID:4320439

Enzyme classification: EC 2.2.1.5, 2-hydroxy-3-oxoadipate synthase
Gene Ontology function: GO:0050439 2-hydroxy-3-oxoadipate synthase activity
Cross-references: MetaCyc 2-HYDROXY-3-OXOADIPATE-SYNTHASE-RXN; KEGG R00474
Rhea entry RHEA:14341.
